MNXR111618: acetyl-CoA:2,4-diamino-6-nitrotoluene N-acetyltransferase

Reaction: 4-acetamido-2-amino-6-nitrotoluene + CoA = acetyl-CoA + 2,4-diamino-6-nitrotoluene
Mass and charge balanced.
Compounds:
- 4-acetamido-2-amino-6-nitrotoluene (MNXM10166; chebi:20302), C9H11N3O3, charge 0, SMILES CC(=O)NC1=CC(N)=C(C)C([N+](=O)[O-])=C1
- CoA (MNXM727276; chebi:57287), C21H32N7O16P3S, charge -4, SMILES CC(C)(COP(=O)([O-])OP(=O)([O-])OC[C@H]1O[C@@H](N2C=NC3=C2N=CN=C3N)[C@H](O)[C@@H]1OP(=O)([O-])[O-])[C@@H](O)C(=O)NCCC(=O)NCCS
- acetyl-CoA (MNXM1104266; chebi:57288), C23H34N7O17P3S, charge -4, SMILES CC(=O)SCCNC(=O)CCNC(=O)[C@H](O)C(C)(C)COP(=O)([O-])OP(=O)([O-])OC[C@H]1O[C@@H](N2C=NC3=C2N=CN=C3N)[C@H](O)[C@@H]1OP(=O)([O-])[O-]
- 2,4-diamino-6-nitrotoluene (MNXM2914; chebi:19342), C7H9N3O2, charge 0, SMILES CC1=C([N+](=O)[O-])C=C(N)C=C1N
EC numbers: 2.3.1.5 (arylamine N-acetyltransferase)

The same reaction in each source database:
- KEGG R08036 (acetyl-CoA:2,4-diamino-6-nitrotoluene N-acetyltransferase): 2,4-Diamino-6-nitrotoluene + Acetyl-CoA <=> 4-Acetamido-2-amino-6-nitrotoluene + CoA
- ModelSEED rxn07826 (acetyl-CoA:2,4-diamino-6-nitrotoluene N-acetyltransferase; R08036): Acetyl-CoA + 2,4-Diamino-6-nitrotoluene = CoA + 4-Acetamido-2-amino-6-nitrotoluene
